MFT-1 (cpd47969) in ModelSEED biochemistry

formula C19H25NO8, charge 0, mass 395.408; SMILES CC1(C)C(=O)C(=O)NC1Cc1ccc(O[C@@H]2O[C@H](CO)[C@@H](O)[C@H](O)[C@H]2O)cc1; InChIKey UTZAFOQPCXRRFF-RKBILKOESA-N

Synonyms: (beta-D-glucosyl)-O-mycofactocinone

MetaCyc CPD-22883

Formed in:
- UDP-glucose + pre-mycofactocin => UDP + H+ + MFT-1 (rxn59068)
Consumed in:
- UDP-glucose + MFT-1 <=> UDP + H+ + MFT-2 (rxn60102)